spinetoram
Danio rerio, Comparative Toxicogenomics Database, MeSH C548262

Spinetoram results in increased expression of mRNA:
- baxa, casp3a, cxcl18b, cxcl8b.1, ifng1, il6, myd88, rela, tlr4al, tp53 (PMID 31786342)

Spinetoram results in increased activity of protein:
- cat (PMID 31786342)

Spinetoram results in decreased expression of mRNA:
- il10 (PMID 31786342)

Effects on cell and tissue processes:
- spinetoram results in increased apoptotic process, in Embryo, Nonmammalian, Tail (PMID 31786342)
- spinetoram affects embryo development, in Embryo, Nonmammalian, Thymus Gland (PMID 31786342)
- spinetoram affects embryo development, in Embryo, Nonmammalian (PMID 31786342)
- spinetoram affects growth, in Embryo, Nonmammalian (PMID 31786342)
- spinetoram affects lipid catabolic process, in Embryo, Nonmammalian (PMID 31786342)
- [spinetoram affects lipid catabolic process] which results in increased abundance of Malondialdehyde, in Embryo, Nonmammalian (PMID 31786342)
- spinetoram affects neutrophil homeostasis, in Embryo, Nonmammalian, Hematopoietic System, Tail, Neutrophils (PMID 31786342)
- TLR4AL protein affects the reaction [spinetoram affects neutrophil homeostasis], in Embryo, Nonmammalian, Hematopoietic System, Tail, Neutrophils (PMID 31786342)
- spinetoram affects reactive oxygen species metabolic process, in Embryo, Nonmammalian (PMID 31786342)
- [spinetoram affects reactive oxygen species metabolic process] which results in increased abundance of Reactive Oxygen Species, in Embryo, Nonmammalian (PMID 31786342)
- spinetoram affects regulation of heart rate, in Embryo, Nonmammalian, Heart (PMID 31786342)
